Pathway: tetrahydrofolate interconversion
Organism: Escherichia coli O8 (strain IAI1)

Class: One-carbon metabolism

Member: Bifunctional protein FolD, gene folD (ECIAI1_0531), UniProt B7M4N2, EC 1.5.1.5, 3.5.4.9
  (6R)-5,10-methylene-5,6,7,8-tetrahydrofolate + NADP(+) = (6R)-5,10-methenyltetrahydrofolate + NADPH [RHEA:22812]
  (6R)-5,10-methenyltetrahydrofolate + H2O = (6R)-10-formyltetrahydrofolate + H(+) [RHEA:23700]
  Function: Catalyzes the oxidation of 5,10-methylenetetrahydrofolate to 5,10-methenyltetrahydrofolate and then the hydrolysis of 5,10-methenyltetrahydrofolate to 10-formyltetrahydrofolate.
  Evidence for the pathway: by sequence model
Member: Serine hydroxymethyltransferase, gene glyA (ECIAI1_2604), UniProt B7M8A7, EC 2.1.2.1
  (6R)-5,10-methylene-5,6,7,8-tetrahydrofolate + glycine + H2O = (6S)-5,6,7,8-tetrahydrofolate + L-serine [RHEA:15481]
  Cofactors: pyridoxal 5'-phosphate
  Location: Cytoplasm
  Evidence for the pathway: by sequence model
